One subsystem of OptFlux repository model iBif452, a genome-scale metabolic model of an organism that the file does not name: 1 reaction and 1 gene.

reaction | equation | compartment | EC | gene rule | PMID
Cyanate transport via proton symport (periplasm) | H+ [extraorganism] + Cyanate_CNO [extraorganism] → H+ [cytosol] + Cyanate_CNO [cytosol] | several | - | BIFADO_01786 | -

Subsystem: Cyanate